Teichoic acid biosynthesis
KEGG reference pathway map00552
Class: Metabolism > Glycan biosynthesis and metabolism

Teichoic acids (TAs) are a class of cell surface glycopolymers found in the cell wall of Gram-positive bacteria. They are anionic polymers consisting of glycerol phosphate (GroP) or ribitol phosphate (RboP) repeat units linked by phosphodiester bonds. There are two types of teichoic acids: wall teichoic acid (WTA), which is attached to peptidoglycan by a disaccharide linkage unit, and lipoteichoic acid (LTA), which is attached to the plasma membrane by the Glc-DAG anchor. The repat units of both WTA and LTA may further be modified by glycosyl residues and/or D-alanine esters, generating structural variations.

Reactions:
  Choline => Choline phosphate. Reaction R01021: ATP + Choline <=> ADP + Choline phosphate [EC 2.7.1.32]. Catalysed by choline kinase (licA, K25657).
  Choline phosphate => CDP-choline. Reaction R01890: CTP + Choline phosphate <=> Diphosphate + CDP-choline [EC 2.7.7.15]. Catalysed by choline-phosphate cytidylyltransferase (licC, K25658).
  CDP-choline + (FucNAc4N)1 (GalNAc)2 (Glc)1 (Rib-ol)1 (P)1 (PP-Und)1 => (Cho)1 (FucNAc4N)1 (GalNAc)2 (Glc)1 (Rib-ol)1 (P)2 (PP-Und)1. Reaction R12821: CDP-choline + G13199 <=> CMP + G13200 [EC 2.7.8.-]. Catalysed by lipopolysaccharide cholinephosphotransferase (licD, K07271).
  (Cho)1 (FucNAc4N)1 (GalNAc)2 (Glc)1 (Rib-ol)1 (P)2 (PP-Und)1 + CDP-choline => (Cho)2 (FucNAc4N)1 (GalNAc)2 (Glc)1 (Rib-ol)1 (P)3 (PP-Und)1. Reaction R12822: CDP-choline + G13200 <=> CMP + G13201 [EC 2.7.8.-]. Catalysed by teichoic acid cholinephosphotransferase (licD2, K25654).
  (Cho)2 (FucNAc4N)1 (GalNAc)2 (Glc)1 (Rib-ol)1 (P)3 (PP-Und)1 => (Cho)4 (FucNAc4N)2 (GalNAc)4 (Glc)2 (Rib-ol)2 (*)1 (P)6 (PP-Und)1. Reaction R12823: n G13201 <=> (n-1) di-trans,poly-cis-Undecaprenyl diphosphate + G13202 [EC 2.4.1.-]. Catalysed by teichoic acid polymerase (K25659).
  alpha-Glc-DAG + (Cho)4 (FucNAc4N)2 (GalNAc)4 (Glc)2 (Rib-ol)2 (*)1 (P)6 (PP-Und)1 => (Cho)4 (DAG)1 (FucNAc4N)2 (GalNAc)4 (Glc)3 (Rib-ol)2 (*)1 (P)6. Reaction R12905: G13202 + alpha-Glc-DAG <=> G13203 + di-trans,poly-cis-Undecaprenyl diphosphate. Catalysed by lipoteichoic acid ligase (tacL, K25660).
  di-trans,poly-cis-Undecaprenyl diphosphate => di-trans,poly-cis-Undecaprenyl phosphate. Reaction R05627: di-trans,poly-cis-Undecaprenyl diphosphate + H2O <=> di-trans,poly-cis-Undecaprenyl phosphate + Orthophosphate [EC 3.6.1.27]. Catalysed by undecaprenyl-diphosphatase (bacA, K06153); undecaprenyl-diphosphatase (bcrC, K19302). Genes: E. coli bacA, ybjG.
  UDP-N-acetyl-D-glucosamine + di-trans,poly-cis-Undecaprenyl phosphate => beta-GlcNAc-P-undecaprenol. Reaction R12808: UDP-N-acetyl-D-glucosamine + di-trans,poly-cis-Undecaprenyl phosphate <=> UDP + beta-GlcNAc-P-undecaprenol. Catalysed by lipoteichoic acid polyisoprenyl-phosphate beta-N-acetylglucosaminyltransferase (csbB, K25617).
  beta-GlcNAc-P-undecaprenol + Polyglycerolphosphate lipoteichoic acid => (DAG)1 (Glc)2 (GlcNAc)1 (Gro)2 (*)1 (P)2. Reaction R12811: n beta-GlcNAc-P-undecaprenol + Polyglycerolphosphate lipoteichoic acid <=> n di-trans,poly-cis-Undecaprenyl phosphate + G13185. Catalysed by lipoteichoic acid glycosylation protein (yfhO, K25619).
  D-Alanine + (DAG)1 (Glc)2 (GlcNAc)1 (Gro)2 (*)1 (P)2 => (Ala)1 (DAG)1 (Glc)2 (GlcNAc)1 (Gro)2 (*)1 (P)2. Reaction R12812: ATP + D-Alanine + G13185 <=> AMP + Diphosphate + G13186 [EC 6.1.1.13]. Catalysed by D-alanine--poly(phosphoribitol) ligase subunit 1 (dltA, K03367); membrane protein involved in D-alanine export (dltB, K03739); D-alanine transfer protein (dltD, K03740); D-alanine--poly(phosphoribitol) ligase subunit 2 (dltC, K14188).
  UDP-D-galactose + di-trans,poly-cis-Undecaprenyl phosphate => Und-P-Gal. Reaction R12814: UDP-D-galactose + di-trans,poly-cis-Undecaprenyl phosphate <=> UDP + Und-P-Gal. Catalysed by lipoteichoic acid polyisoprenyl-phosphate galactosyltransferase (gtlA, K25618).
  Und-P-Gal + Polyglycerolphosphate lipoteichoic acid => (DAG)1 (Gal)2 (Glc)1 (Gro)2 (*)1 (P)2. Reaction R12815: n Und-P-Gal + Polyglycerolphosphate lipoteichoic acid <=> n di-trans,poly-cis-Undecaprenyl phosphate + G13192. Catalysed by lipoteichoic acid galactosyltransferase (gtlB, K25620).
  D-Alanine + (DAG)1 (Gal)2 (Glc)1 (Gro)2 (*)1 (P)2 => (Ala)1 (DAG)1 (Gal)2 (Glc)1 (Gro)2 (*)1 (P)2. Reaction R12904: ATP + D-Alanine + G13192 <=> AMP + Diphosphate + G13193 [EC 6.1.1.13]. Catalysed by D-alanine--poly(phosphoribitol) ligase subunit 1 (dltA, K03367); membrane protein involved in D-alanine export (dltB, K03739); D-alanine transfer protein (dltD, K03740); D-alanine--poly(phosphoribitol) ligase subunit 2 (dltC, K14188).
  di-trans,poly-cis-Undecaprenyl phosphate + UDP-AATGal => (FucNAc4N)1 (PP-Und)1. Reaction R12816: UDP-AATGal + di-trans,poly-cis-Undecaprenyl phosphate <=> G13195 + UMP [EC 2.7.8.-]. Catalysed by AATGal transferase (K25627).
  UDP-D-glucose + (FucNAc4N)1 (PP-Und)1 => (FucNAc4N)1 (Glc)1 (PP-Und)1. Reaction R12817: UDP-D-glucose + G13195 <=> UDP + G13196 [EC 2.4.1.-]. Catalysed by teichoic acid beta-1,3-glucosyltransferase (K25650).
  CDP-ribitol + (FucNAc4N)1 (Glc)1 (PP-Und)1 => (FucNAc4N)1 (Glc)1 (Rib-ol)1 (P)1 (PP-Und)1. Reaction R12818: CDP-ribitol + G13196 <=> CMP + G13197. Catalysed by teichoic acid ribitol-phosphate transferase (licD3, K25651).
  UDP-N-acetyl-D-galactosamine + (FucNAc4N)1 (Glc)1 (Rib-ol)1 (P)1 (PP-Und)1 => (FucNAc4N)1 (GalNAc)1 (Glc)1 (Rib-ol)1 (P)1 (PP-Und)1. Reaction R12819: UDP-N-acetyl-D-galactosamine + G13197 <=> UDP + G13198 [EC 2.4.1.-]. Catalysed by teichoic acid N-acetylgalactosaminyltransferase (K25652).
  UDP-N-acetyl-D-galactosamine + (FucNAc4N)1 (GalNAc)1 (Glc)1 (Rib-ol)1 (P)1 (PP-Und)1 => (FucNAc4N)1 (GalNAc)2 (Glc)1 (Rib-ol)1 (P)1 (PP-Und)1. Reaction R12820: UDP-N-acetyl-D-galactosamine + G13198 <=> UDP + G13199 [EC 2.4.1.-]. Catalysed by teichoic acid N-acetylgalactosaminyltransferase (K25653).
  UDP-N-acetyl-D-glucosamine + di-trans,poly-cis-Undecaprenyl phosphate => N-Acetyl-alpha-D-glucosaminyl-diphospho-ditrans,octacis-undecaprenol. Reaction R12859: UDP-N-acetyl-D-glucosamine + di-trans,poly-cis-Undecaprenyl phosphate <=> N-Acetyl-alpha-D-glucosaminyl-diphospho-ditrans,octacis-undecaprenol + UMP [EC 2.7.8.33]. Catalysed by UDP-GlcNAc:undecaprenyl-phosphate/decaprenyl-phosphate GlcNAc-1-phosphate transferase (wecA, tagO, K02851). Genes: E. coli rfe.
  N-Acetyl-alpha-D-glucosaminyl-diphospho-ditrans,octacis-undecaprenol + UDP-N-acetyl-D-mannosamine => N-Acetyl-beta-D-mannosaminyl-(1->4)-N-acetyl-alpha-D-glucosaminyl-diphospho-ditrans,octacis-undecaprenol. Reaction R06129: UDP-N-acetyl-D-mannosamine + N-Acetyl-alpha-D-glucosaminyl-diphospho-ditrans,octacis-undecaprenol <=> N-Acetyl-beta-D-mannosaminyl-(1->4)-N-acetyl-alpha-D-glucosaminyl-diphospho-ditrans,octacis-undecaprenol + UDP [EC 2.4.1.187]. Catalysed by N-acetylglucosaminyldiphosphoundecaprenol N-acetyl-beta-D-mannosaminyltransferase (tagA, tarA, K05946).
  N-Acetyl-beta-D-mannosaminyl-(1->4)-N-acetyl-alpha-D-glucosaminyl-diphospho-ditrans,octacis-undecaprenol + CDP-glycerol => 4-O-[(2R)-1-Glycerophospho]-N-acetyl-beta-D-mannosaminyl-(1->4)-N-acetyl-alpha-D-glucosaminyl-diphospho-ditrans,octacis-undecaprenol. Reaction R12860: CDP-glycerol + N-Acetyl-beta-D-mannosaminyl-(1->4)-N-acetyl-alpha-D-glucosaminyl-diphospho-ditrans,octacis-undecaprenol <=> CMP + 4-O-[(2R)-1-Glycerophospho]-N-acetyl-beta-D-mannosaminyl-(1->4)-N-acetyl-alpha-D-glucosaminyl-diphospho-ditrans,octacis-undecaprenol [EC 2.7.8.44]. Catalysed by teichoic acid glycerol-phosphate primase (tagB, tarB, K21285).
  CDP-glycerol + 4-O-[(2R)-1-Glycerophospho]-N-acetyl-beta-D-mannosaminyl-(1->4)-N-acetyl-alpha-D-glucosaminyl-diphospho-ditrans,octacis-undecaprenol => PolyGroP-WTA. Reaction R12861: n CDP-glycerol + 4-O-[(2R)-1-Glycerophospho]-N-acetyl-beta-D-mannosaminyl-(1->4)-N-acetyl-alpha-D-glucosaminyl-diphospho-ditrans,octacis-undecaprenol <=> n CMP + PolyGroP-WTA [EC 2.7.8.12]. Catalysed by CDP-glycerol glycerophosphotransferase (tagF, K09809).
  PolyGroP-WTA + UDP-D-glucose => alpha-Glycosylated WTA. Reaction R12862: n UDP-D-glucose + PolyGroP-WTA <=> n UDP + alpha-Glycosylated WTA [EC 2.4.1.52]. Catalysed by poly(glycerol-phosphate) alpha-glucosyltransferase (tagE, K00712).
  D-Alanine + alpha-Glycosylated WTA => (Ala)1 (Glc)1 (GlcNAc)1 (Gro)2 (ManNAc)1 (*)1 (P)2 (PP-Und)1. Reaction R12863: ATP + D-Alanine + alpha-Glycosylated WTA <=> AMP + Diphosphate + G13180 [EC 6.1.1.13]. Catalysed by D-alanine--poly(phosphoribitol) ligase subunit 1 (dltA, K03367); membrane protein involved in D-alanine export (dltB, K03739); D-alanine transfer protein (dltD, K03740); D-alanine--poly(phosphoribitol) ligase subunit 2 (dltC, K14188).
  CDP-ribitol + 4-O-[(2R)-1-Glycerophospho]-N-acetyl-beta-D-mannosaminyl-(1->4)-N-acetyl-alpha-D-glucosaminyl-diphospho-ditrans,octacis-undecaprenol => Und-PP-GlcNAc-ManNAc-GroP-RboP. Reaction R12864: CDP-ribitol + 4-O-[(2R)-1-Glycerophospho]-N-acetyl-beta-D-mannosaminyl-(1->4)-N-acetyl-alpha-D-glucosaminyl-diphospho-ditrans,octacis-undecaprenol <=> CMP + Und-PP-GlcNAc-ManNAc-GroP-RboP [EC 2.7.8.46]. Catalysed by teichoic acid ribitol-phosphate primase (tarK, K21592).
  CDP-ribitol + Und-PP-GlcNAc-ManNAc-GroP-RboP => PolyRboP-WTA. Reaction R12865: n CDP-ribitol + Und-PP-GlcNAc-ManNAc-GroP-RboP <=> n CMP + PolyRboP-WTA [EC 2.7.8.47]. Catalysed by CDP-ribitol ribitolphosphotransferase / teichoic acid ribitol-phosphate polymerase (tarL, K18704).
  PolyRboP-WTA + UDP-D-glucose => beta-Glycosylated WTA. Reaction R12866: n UDP-D-glucose + PolyRboP-WTA <=> n UDP + beta-Glycosylated WTA [EC 2.4.1.53]. Catalysed by poly(ribitol-phosphate) beta-glucosyltransferase (tarQ, K22709).
  D-Alanine + beta-Glycosylated WTA => (Ala)1 (Glc)1 (GlcNAc)1 (Gro)1 (ManNAc)1 (Rib-ol)2 (*)1 (P)3 (PP-Und)1. Reaction R12867: ATP + D-Alanine + beta-Glycosylated WTA <=> AMP + Diphosphate + G13171 [EC 6.1.1.13]. Catalysed by D-alanine--poly(phosphoribitol) ligase subunit 1 (dltA, K03367); membrane protein involved in D-alanine export (dltB, K03739); D-alanine transfer protein (dltD, K03740); D-alanine--poly(phosphoribitol) ligase subunit 2 (dltC, K14188).
  CDP-glycerol + 4-O-[(2R)-1-Glycerophospho]-N-acetyl-beta-D-mannosaminyl-(1->4)-N-acetyl-alpha-D-glucosaminyl-diphospho-ditrans,octacis-undecaprenol => (GlcNAc)1 (Gro)2 (ManNAc)1 (P)2 (PP-Und)1. Reaction R12868: CDP-glycerol + 4-O-[(2R)-1-Glycerophospho]-N-acetyl-beta-D-mannosaminyl-(1->4)-N-acetyl-alpha-D-glucosaminyl-diphospho-ditrans,octacis-undecaprenol <=> CMP + G13172 [EC 2.7.8.45]. Catalysed by teichoic acid glycerol-phosphate transferase (tarF, K21591).
  (GlcNAc)1 (Gro)2 (ManNAc)1 (P)2 (PP-Und)1 + CDP-ribitol => (GlcNAc)1 (Gro)2 (ManNAc)1 (Rib-ol)1 (*)1 (P)3 (PP-Und)1. Reaction R12869: n CDP-ribitol + G13172 <=> n CMP + G13173 [EC 2.7.8.14]. Catalysed by CDP-ribitol ribitolphosphotransferase / teichoic acid ribitol-phosphate polymerase (tarL, K18704).
  (GlcNAc)1 (Gro)2 (ManNAc)1 (Rib-ol)1 (*)1 (P)3 (PP-Und)1 + UDP-N-acetyl-D-glucosamine => alpha-O-GlcNAcylated WTA. Reaction R12870: n UDP-N-acetyl-D-glucosamine + G13173 <=> n UDP + alpha-O-GlcNAcylated WTA [EC 2.4.1.70]. Catalysed by poly(ribitol-phosphate) alpha-N-acetylglucosaminyltransferase (tarM, K22710).
  D-Alanine + alpha-O-GlcNAcylated WTA => (Ala)1 (GlcNAc)2 (Gro)2 (ManNAc)1 (Rib-ol)1 (*)1 (P)3 (PP-Und)1. Reaction R12871: ATP + D-Alanine + alpha-O-GlcNAcylated WTA <=> AMP + Diphosphate + G13175 [EC 6.1.1.13]. Catalysed by D-alanine--poly(phosphoribitol) ligase subunit 1 (dltA, K03367); membrane protein involved in D-alanine export (dltB, K03739); D-alanine transfer protein (dltD, K03740); D-alanine--poly(phosphoribitol) ligase subunit 2 (dltC, K14188).
  (GlcNAc)1 (Gro)2 (ManNAc)1 (Rib-ol)1 (*)1 (P)3 (PP-Und)1 + UDP-N-acetyl-D-glucosamine => beta-O-GlcNAcylated WTA. Reaction R12872: n UDP-N-acetyl-D-glucosamine + G13173 <=> n UDP + beta-O-GlcNAcylated WTA [EC 2.4.1.355]. Catalysed by poly(ribitol-phosphate) beta-N-acetylglucosaminyltransferase (tarS, K22708).
  D-Alanine + beta-O-GlcNAcylated WTA => (Ala)1 (GlcNAc)2 (Gro)2 (ManNAc)1 (Rib-ol)1 (*)1 (P)3 (PP-Und)1. Reaction R12873: ATP + D-Alanine + beta-O-GlcNAcylated WTA <=> AMP + Diphosphate + G13177 [EC 6.1.1.13]. Catalysed by D-alanine--poly(phosphoribitol) ligase subunit 1 (dltA, K03367); membrane protein involved in D-alanine export (dltB, K03739); D-alanine transfer protein (dltD, K03740); D-alanine--poly(phosphoribitol) ligase subunit 2 (dltC, K14188).
  (GlcNAc)1 (Gro)2 (ManNAc)1 (Rib-ol)1 (*)1 (P)3 (PP-Und)1 + UDP-N-acetyl-D-glucosamine => (GlcNAc)2 (Gro)2 (ManNAc)1 (Rib-ol)1 (*)1 (P)3 (PP-Und)1. Reaction R12874: n UDP-N-acetyl-D-glucosamine + G13173 <=> n UDP + G13178 [EC 2.4.1.-]. Catalysed by poly(ribitiol-phosphate) beta-1,3-N-acetylglucosaminyltransferase (tarP, K25669).
  D-Alanine + (GlcNAc)2 (Gro)2 (ManNAc)1 (Rib-ol)1 (*)1 (P)3 (PP-Und)1 => (Ala)1 (GlcNAc)2 (Gro)2 (ManNAc)1 (Rib-ol)1 (*)1 (P)3 (PP-Und)1. Reaction R12875: ATP + D-Alanine + G13178 <=> AMP + Diphosphate + G13179 [EC 6.1.1.13]. Catalysed by D-alanine--poly(phosphoribitol) ligase subunit 1 (dltA, K03367); membrane protein involved in D-alanine export (dltB, K03739); D-alanine transfer protein (dltD, K03740); D-alanine--poly(phosphoribitol) ligase subunit 2 (dltC, K14188).
  UDP-N-acetyl-alpha-D-glucosamine => UDP-2-acetamido-4-dehydro-2,6-dideoxyglucose. Reaction R10266: UDP-N-acetyl-alpha-D-glucosamine <=> UDP-2-acetamido-4-dehydro-2,6-dideoxyglucose + H2O [EC 4.2.1.135]. Catalysed by UDP-N-acetylglucosamine 4,6-dehydratase (wbpM, wbgZ, K24300).
  UDP-2-acetamido-4-dehydro-2,6-dideoxyglucose => UDP-AATGal. Reaction R12906: UDP-2-acetamido-4-dehydro-2,6-dideoxyglucose + L-Glutamate <=> UDP-AATGal + 2-Oxoglutarate [EC 2.6.1.-]. Catalysed by UDP-4-amino-4,6-dideoxy-N-acetyl-beta-L-altrosamine / UDP-2-acetamido-4-dehydro-2,6-dideoxyglucose transaminase (aatB, pat, K25626).
  UDP-D-glucose + 1,2-Diacyl-sn-glycerol => beta-Glc-DAG. Reaction R12898: UDP-D-glucose + 1,2-Diacyl-sn-glycerol <=> UDP + beta-Glc-DAG [EC 2.4.1.315]. Catalysed by processive 1,2-diacylglycerol beta-glucosyltransferase (ugtP, K03429).
  UDP-D-glucose + beta-Glc-DAG => Glc2-DAG. Reaction R12899: UDP-D-glucose + beta-Glc-DAG <=> UDP + Glc2-DAG [EC 2.4.1.315]. Catalysed by processive 1,2-diacylglycerol beta-glucosyltransferase (ugtP, K03429).
  Phosphatidylglycerol + Glc2-DAG => GroP-Glc2DAG. Reaction R12900: Phosphatidylglycerol + Glc2-DAG <=> 1,2-Diacyl-sn-glycerol + GroP-Glc2DAG [EC 2.7.8.20]. Catalysed by lipoteichoic acid synthase (ltaS, K19005).
  Phosphatidylglycerol + GroP-Glc2DAG => Polyglycerolphosphate lipoteichoic acid. Reaction R12901: n Phosphatidylglycerol + GroP-Glc2DAG <=> n 1,2-Diacyl-sn-glycerol + Polyglycerolphosphate lipoteichoic acid. Catalysed by lipoteichoic acid synthase (ltaS, K19005).
  UDP-D-glucose + 1,2-Diacyl-sn-glycerol => alpha-Glc-DAG. Reaction R12902: UDP-D-glucose + 1,2-Diacyl-sn-glycerol <=> UDP + alpha-Glc-DAG [EC 2.4.1.337]. Catalysed by 1,2-diacylglycerol 3-alpha-glucosyltransferase (mgs, bgsB, K19002).
  UDP-D-galactose + alpha-Glc-DAG => GalGlc-DAG. Reaction R12903: UDP-D-galactose + alpha-Glc-DAG <=> UDP + GalGlc-DAG [EC 2.4.1.-]. Catalysed by 1,2-diacylglycerol-3-alpha-glucose alpha-1,2-galactosyltransferase (cpoA, K13678).
  Phosphatidylglycerol + GalGlc-DAG => GroP-Gal-Glc-DAG. Reaction R12810: Phosphatidylglycerol + GalGlc-DAG <=> 1,2-Diacyl-sn-glycerol + GroP-Gal-Glc-DAG. Catalysed by lipoteichoic acid primase (ltaP, K25599).
  Phosphatidylglycerol + GroP-Gal-Glc-DAG => Polyglycerolphosphate lipoteichoic acid. Reaction R12813: n Phosphatidylglycerol + GroP-Gal-Glc-DAG <=> n 1,2-Diacyl-sn-glycerol + Polyglycerolphosphate lipoteichoic acid. Catalysed by lipoteichoic acid synthase (ltaS, K19005).

Other orthologs on the map:
  polyisoprenyl-teichoic acid--peptidoglycan teichoic acid transferase (tagT_U_V, K01005) [EC 2.7.8.-]

Related pathways:
  Glycerolipid metabolism (map00561)
  Terpenoid backbone biosynthesis (map00900)

References:
  Rismondo J et al. Modifications of cell wall polymers in Gram-positive bacteria by multi-component transmembrane glycosylation systems. Curr Opin Microbiol 60:24-33 (2021) doi:10.1016/j.mib.2021.01.007
  Guo Y et al. Cell wall glycosylation in Staphylococcus aureus: targeting the tar glycosyltransferases. Curr Opin Struct Biol 68:166-174 (2021) doi:10.1016/j.sbi.2021.01.003
  Han X et al. Structural and functional studies of Spr1654: an essential aminotransferase in teichoic acid biosynthesis in Streptococcus pneumoniae. Open Biol 8:170248 (2018) doi:10.1098/rsob.170248
  Rismondo J et al. Discovery of genes required for lipoteichoic acid glycosylation predicts two distinct mechanisms for wall teichoic acid glycosylation. J Biol Chem 293:3293-3306 (2018) doi:10.1074/jbc.RA117.001614
  Gisch N et al. Lipoteichoic acid of Streptococcus oralis Uo5: a novel biochemical structure comprising an unusual phosphorylcholine substitution pattern compared to Streptococcus pneumoniae. Sci Rep 5:16718 (2015) doi:10.1038/srep16718
  Percy MG and Grundling A. Lipoteichoic acid synthesis and function in gram-positive bacteria. Annu Rev Microbiol 68:81-100 (2014) doi:10.1146/annurev-micro-091213-112949
  Brown S et al. Wall teichoic acids of gram-positive bacteria. Annu Rev Microbiol 67:313-36 (2013) doi:10.1146/annurev-micro-092412-155620
  Reichmann NT et al. Revised mechanism of D-alanine incorporation into cell wall polymers in Gram-positive bacteria. Microbiology (Reading) 159:1868-1877 (2013) doi:10.1099/mic.0.069898-0
  Brown S et al. Methicillin resistance in Staphylococcus aureus requires glycosylated wall teichoic acids. Proc Natl Acad Sci U S A 109:18909-14 (2012) doi:10.1073/pnas.1209126109
  Allison SE et al. Studies of the genetics, function, and kinetic mechanism of TagE, the wall teichoic acid glycosyltransferase in Bacillus subtilis 168. J Biol Chem 286:23708-16 (2011) doi:10.1074/jbc.M111.241265
  Reichmann NT and Grundling A. Location, synthesis and function of glycolipids and polyglycerolphosphate lipoteichoic acid in Gram-positive bacteria of the phylum Firmicutes. FEMS Microbiol Lett 319:97-105 (2011) doi:10.1111/j.1574-6968.2011.02260.x
  Brown S et al. Staphylococcus aureus and Bacillus subtilis W23 make polyribitol wall teichoic acids using different enzymatic pathways. Chem Biol 17:1101-10 (2010) doi:10.1016/j.chembiol.2010.07.017
  Webb AJ et al. Two-enzyme systems for glycolipid and polyglycerolphosphate lipoteichoic acid synthesis in Listeria monocytogenes. Mol Microbiol 74:299-314 (2009) doi:10.1111/j.1365-2958.2009.06829.x
  Sewell EW et al. The wall teichoic acid polymerase TagF is non-processive in vitro and amenable to study using steady state kinetic analysis. J Biol Chem 284:21132-8 (2009) doi:10.1074/jbc.M109.010215
  Meredith TC et al. Late-stage polyribitol phosphate wall teichoic acid biosynthesis in Staphylococcus aureus. J Bacteriol 190:3046-56 (2008) doi:10.1128/JB.01880-07
  Brown S et al. A revised pathway proposed for Staphylococcus aureus wall teichoic acid biosynthesis based on in vitro reconstitution of the intracellular steps. Chem Biol 15:12-21 (2008) doi:10.1016/j.chembiol.2007.11.011
  Zhang YH et al. Acceptor substrate selectivity and kinetic mechanism of Bacillus subtilis TagA. Biochemistry 45:10895-904 (2006) doi:10.1021/bi060872z
  Bhavsar AP et al. The TagB protein in Bacillus subtilis 168 is an intracellular peripheral membrane protein that can incorporate glycerol phosphate onto a membrane-bound acceptor in vitro. J Biol Chem 280:36691-700 (2005) doi:10.1074/jbc.M507154200
  Soldo B et al. tagO is involved in the synthesis of all anionic cell-wall polymers in Bacillus subtilis 168. Microbiology 148:2079-87 (2002) doi:10.1099/00221287-148-7-2079
  PubMed ids linked to this entry: 12101296, 16150696, 16953575, 18215769, 18281399, 19520862, 19682249, 21035733, 21388439, 21558268, 23027967, 23858088, 24024634, 24819367, 26577602, 29343515, 29669826, 33540375, 33578058
